A logical model (Severe acute respiratory syndrome coronavirus 2)


Species
- IFNA1_IFNAR_complex: symbol csa2; levels 0-1
- IFNAR_complex: symbol csa1; levels 0-1; fixed
- IFNB1_IFNAR_complex: symbol csa3; levels 0-1
- STAT1/2_IRF9_complex: symbol csa4; levels 0-1
- ISRE_complex: symbol csa6; levels 0-1
- JAK1_TYK2_complex: symbol csa9; levels 0-1
- AP-1_complex_cytoplasm: symbol csa10; levels 0-1
- p50_p65_complex_cytoplasm: symbol csa21; levels 0-1
- OAS1_EIF2AK_complex: symbol csa32; levels 0-1
- NFKB_NFKBIA_complex: symbol csa18; levels 0-1
- TBK1_IKBKE_complex: symbol csa19; levels 0-1
- MYD88_TCAM1_complex: symbol csa20; levels 0-1
- TRAF3_TANK_TBK1_IKKepsilon_complex: symbol csa29; levels 0-1
- TRAF3_TBK1_IKBKE_complex_cytoplasm: symbol csa25; levels 0-1
- TRAF3_TBK1_IKBKE_complex_cytoplasm: symbol csa26; levels 0-1
- Orf8_complex: symbol csa27; levels 0-1; fixed
- RIG1_MDA5_complex: symbol csa23; levels 0-1
- NLRP3_inflammasome_complex: symbol csa30; levels 0-1
- IKK_complex: symbol csa33; levels 0-1
- MAPK8/14_complex: symbol csa8; levels 0-1
- AP-1_complex_nucleus: symbol csa35; levels 0-1
- p50_p65_complex_nucleus: symbol csa34; levels 0-1
- IFNB1_Extracellular Space: symbol sa3; levels 0-1; fixed
- IFNA1_Extracellular Space: symbol sa5; levels 0-1; fixed
- JAK1: symbol sa9; levels 0-1; fixed
- TYK2: symbol sa19; levels 0-1; fixed
- IFNB1_cytoplasm: symbol sa26; levels 0-1
- IFNB1_Extracellular Space: symbol sa27; levels 0-1
- IFNA1_cytoplasm: symbol sa30; levels 0-1
- IFNA1_Extracellular Space: symbol sa31; levels 0-1
- IFNB1_rna: symbol sa34; levels 0-1
- JUN: symbol sa36; levels 0-1; fixed
- IFNA1_rna: symbol sa39; levels 0-1
- OAS1_rna: symbol sa45; levels 0-1
- EIF2AK_rna: symbol sa48; levels 0-1
- OAS1_cytoplasm: symbol sa50; levels 0-1
- EIF2AK: symbol sa51; levels 0-1
- TLR7: symbol sa55; levels 0-1
- MYD88: symbol sa57; levels 0-1; fixed
- TRAF6_ubiquitinated: symbol sa59; levels 0-1
- TBK1: symbol sa61; levels 0-1
- MAPK8: symbol sa63; levels 0-1; fixed
- MAPK14: symbol sa64; levels 0-1; fixed
- STAT1: symbol sa68; levels 0-1; fixed
- STAT2: symbol sa69; levels 0-1; fixed
- IRF9: symbol sa70; levels 0-1; fixed
- OAS2_rna: symbol sa74; levels 0-1
- OAS2_cytoplasm: symbol sa76; levels 0-1
- OAS3_rna: symbol sa78; levels 0-1
- OAS3_cytoplasm: symbol sa80; levels 0-1
- Immune Response_phenotype: symbol sa81; levels 0-1
- TRAF3: symbol sa83; levels 0-1
- MAP3K7: symbol sa86; levels 0-1
- FOS: symbol sa87; levels 0-1; fixed
- NFKBIA_cytoplasm: symbol sa109; levels 0-1
- NFKBIA_cytoplasm: symbol sa111; levels 0-1; fixed
- NFKB1_cytoplasm: symbol sa113; levels 0-1; fixed
- NFKB1_cytoplasm: symbol sa114; levels 0-1
- NFKB1_nucleus: symbol sa115; levels 0-1
- IKBKE: symbol sa116; levels 0-1
- IRF3_cytoplasm: symbol sa121; levels 0-1
- IRF3_nucleus: symbol sa122; levels 0-1
- Nsp3: symbol sa123; levels 0-1
- Orf6: symbol sa127; levels 0-1; fixed
- Nsp15_cytoplasm: symbol sa129; levels 0-1; fixed
- E: symbol sa131; levels 0-1; fixed
- Nsp1: symbol sa132; levels 0-1; fixed
- M_cytoplasm: symbol sa134; levels 0-1; fixed
- Orf9b: symbol sa139; levels 0-1; fixed; UniProt P0DTD2
- N_cytoplasm: symbol sa140; levels 0-1; fixed
- TCAM1: symbol sa141; levels 0-1; fixed
- RIPK1: symbol sa144; levels 0-1
- RELA: symbol sa146; levels 0-1; fixed
- MAVS: symbol sa151; levels 0-1
- IFIH1: symbol sa154; levels 0-1
- DDX58_ubiquitinated: symbol sa155; levels 0-1
- OAS3_cytoplasm: symbol sa157; levels 0-1
- OAS2_cytoplasm: symbol sa158; levels 0-1
- OAS1_cytoplasm: symbol sa159; levels 0-1
- Viral replication_phenotype: symbol sa162; levels 0-1; fixed
- TREML4: symbol sa166; levels 0-1; fixed
- Nsp13: symbol sa167; levels 0-1; fixed; UniProt P0DTD1 rep
- GRL0617_drug: symbol sa168; levels 0-1; fixed
- Azithromycin_drug: symbol sa170; levels 0-1; fixed
- STING1_ubiquitinated: symbol sa172; levels 0-1
- pp1ab: symbol sa184; levels 0-1; fixed
- PAMP signalling_phenotype: symbol sa185; levels 0-1; fixed
- Viral dsRNA_rna: symbol sa186; levels 0-1
- S: symbol sa193; levels 0-1; fixed
- Orf3a: symbol sa194; levels 0-1; fixed
- Orf7a: symbol sa195; levels 0-1; fixed
- Inflammation_phenotype: symbol sa196; levels 0-1
- TRIM25: symbol sa201; levels 0-1; fixed
- RNF135: symbol sa202; levels 0-1; fixed
- ITCH: symbol sa204; levels 0-1
- TANK: symbol sa209; levels 0-1; fixed
- IRF7_cytoplasm: symbol sa211; levels 0-1
- IRF7_nucleus: symbol sa212; levels 0-1
- M_cytoplasm: symbol sa226; levels 0-1; fixed
- Nsp15_cytoplasm: symbol sa227; levels 0-1; fixed
- N_cytoplasm: symbol sa228; levels 0-1; fixed
- M_cytoplasm: symbol sa232; levels 0-1; fixed

Logical rules
- IFNA1_IFNAR_complex: level 1 if csa1 = 1 and sa5 = 1; otherwise 0
   inputs: IFNAR_complex (activates), IFNA1_Extracellular Space (sa5) (activates)
   PMID 31226023
- IFNB1_IFNAR_complex: level 1 if csa1 = 1 and sa3 = 1; otherwise 0
   inputs: IFNAR_complex (activates), IFNB1_Extracellular Space (sa3) (activates)
   PMID 31226023, PMID 24362405
- STAT1/2_IRF9_complex: level 1 if (sa166 = 1 or csa9 = 1) and sa68 = 1 and sa70 = 1 and sa69 = 1 and sa127 = 0; otherwise 0
   inputs: STAT1 (activates), IRF9 (activates), STAT2 (activates), Orf6 (inhibits), TREML4 (activates), JAK1_TYK2_complex (activates)
   PMID 31226023
- ISRE_complex: level 1 if csa4 = 1 and sa170 = 0; otherwise 0
   inputs: STAT1/2_IRF9_complex (activates), Azithromycin_drug (inhibits)
   PMID 31226023
- JAK1_TYK2_complex: level 1 if (csa2 = 1 or csa3 = 1) and sa9 = 1 and sa19 = 1; otherwise 0
   inputs: JAK1 (activates), TYK2 (activates), IFNA1_IFNAR_complex (activates), IFNB1_IFNAR_complex (activates)
   PMID 31226023
- AP-1_complex_cytoplasm: level 1 if (sa131 = 1 or csa8 = 1) and sa36 = 1 and sa87 = 1; otherwise 0
   inputs: JUN (activates), FOS (activates), E (activates), MAPK8/14_complex (activates)
   PMID 31226023
- p50_p65_complex_cytoplasm: level 1 if (csa33 = 1 or sa61 = 1) and sa146 = 1 and sa114 = 1 and sa228 = 0; otherwise 0
   inputs: RELA (activates), NFKB1_cytoplasm (sa114) (activates), IKK_complex (activates), N_cytoplasm (sa228) (inhibits), TBK1 (activates)
   PMID 14679297, PMID 17108024, PMID 19609947, PMID 31226023
   SIGNOR-SCISOVG: SIGNOR-260157:SIGNOR-216365
- OAS1_EIF2AK_complex: level 1 if sa50 = 1 and sa80 = 1 and sa51 = 1 and sa76 = 1; otherwise 0
   inputs: OAS1_cytoplasm (sa50) (activates), OAS3_cytoplasm (sa80) (activates), EIF2AK (activates), OAS2_cytoplasm (sa76) (activates)
   PMID 31226023
- NFKB_NFKBIA_complex: level 1 if (sa132 = 1 or sa193 = 1 or sa228 = 1 or sa131 = 1 or sa195 = 1 or sa194 = 1) and sa113 = 1 and sa111 = 1 and csa33 = 0; otherwise 0
   inputs: NFKB1_cytoplasm (sa113) (activates), NFKBIA_cytoplasm (sa111) (activates), Nsp1 (activates), S (activates), N_cytoplasm (sa228) (activates), E (activates), Orf7a (activates), IKK_complex (inhibits), Orf3a (activates)
   PMID 31226023
- TBK1_IKBKE_complex: level 1 if (sa167 = 1 or sa83 = 1 or csa29 = 1 or sa151 = 1) and sa61 = 1 and sa116 = 1 and sa123 = 0; otherwise 0
   inputs: TBK1 (activates), IKBKE (activates), Nsp13 (activates), TRAF3 (activates), Nsp3 (inhibits), TRAF3_TANK_TBK1_IKKepsilon_complex (activates), MAVS (activates)
   PMID 31226023, PMID 19380580
- MYD88_TCAM1_complex: level 1 if (sa166 = 1 or sa55 = 1) and sa57 = 1 and sa141 = 1; otherwise 0
   inputs: MYD88 (activates), TCAM1 (activates), TREML4 (activates), TLR7 (activates)
   PMID 31226023
- TRAF3_TANK_TBK1_IKKepsilon_complex: level 1 if csa26 = 1 and sa209 = 1 and sa226 = 0; otherwise 0
   inputs: TRAF3_TBK1_IKBKE_complex_cytoplasm (csa26) (activates), TANK (activates), M_cytoplasm (sa226) (inhibits)
   PMID 19380580
- TRAF3_TBK1_IKBKE_complex_cytoplasm (csa25): level 1 if csa19 = 1 and sa83 = 1 and sa184 = 0; otherwise 0
   inputs: TBK1_IKBKE_complex (activates), TRAF3 (activates), pp1ab (inhibits)
   PMID 24622840
- TRAF3_TBK1_IKBKE_complex_cytoplasm (csa26): level 1 if csa25 = 1 and sa172 = 1 and sa184 = 0; otherwise 0
   inputs: TRAF3_TBK1_IKBKE_complex_cytoplasm (csa25) (activates), STING1_ubiquitinated (activates), pp1ab (inhibits)
   PMID 24622840
- RIG1_MDA5_complex: level 1 if sa155 = 1 and sa154 = 1 and sa186 = 1 and sa140 = 0 and sa227 = 0 and sa232 = 0; otherwise 0
   inputs: DDX58_ubiquitinated (activates), IFIH1 (activates), Viral dsRNA_rna (activates), N_cytoplasm (sa140) (inhibits), Nsp15_cytoplasm (sa227) (inhibits), M_cytoplasm (sa232) (inhibits)
   PMID 19052324, PMID 31226023
- NLRP3_inflammasome_complex: level 1 if sa131 = 1 or csa34 = 1; otherwise 0
   inputs: E (activates), p50_p65_complex_nucleus (activates)
   PMID 32133002, PMID 28531279
   SIGNOR-SCIR
- IKK_complex: level 1 if (sa59 = 1 or sa144 = 1) and sa134 = 0; otherwise 0
   inputs: TRAF6_ubiquitinated (activates), RIPK1 (activates), M_cytoplasm (sa134) (inhibits)
   PMID 31226023
- MAPK8/14_complex: level 1 if (sa61 = 1 or sa86 = 1) and sa64 = 1 and sa63 = 1; otherwise 0
   inputs: MAPK14 (activates), MAPK8 (activates), TBK1 (activates), MAP3K7 (activates)
   PMID 31226023
- AP-1_complex_nucleus: level 1 if csa10 = 1 and sa170 = 0; otherwise 0
   inputs: AP-1_complex_cytoplasm (activates), Azithromycin_drug (inhibits)
   PMID 31226023
- p50_p65_complex_nucleus: level 1 if csa21 = 1 and sa170 = 0; otherwise 0
   inputs: p50_p65_complex_cytoplasm (activates), Azithromycin_drug (inhibits)
   PMID 31226023
- IFNB1_cytoplasm: level 1 if sa34 = 1; otherwise 0
   inputs: IFNB1_rna (activates)
   PMID 31226023
- IFNB1_Extracellular Space (sa27): level 1 if sa26 = 1; otherwise 0
   inputs: IFNB1_cytoplasm (activates)
   PMID 31226023
- IFNA1_cytoplasm: level 1 if sa39 = 1; otherwise 0
   inputs: IFNA1_rna (activates)
   PMID 31226023
- IFNA1_Extracellular Space (sa31): level 1 if sa30 = 1; otherwise 0
   inputs: IFNA1_cytoplasm (activates)
   PMID 31226023
- IFNB1_rna: level 1 if csa35 = 1 and sa115 = 1 and csa34 = 1; otherwise 0
   inputs: AP-1_complex_nucleus (activates), NFKB1_nucleus (activates), p50_p65_complex_nucleus (activates)
   PMID 31226023
- IFNA1_rna: level 1 if csa35 = 1 and sa115 = 1 and csa34 = 1; otherwise 0
   inputs: AP-1_complex_nucleus (activates), NFKB1_nucleus (activates), p50_p65_complex_nucleus (activates)
   PMID 31226023
- OAS1_rna: level 1 if csa6 = 1 and sa122 = 1; otherwise 0
   inputs: ISRE_complex (activates), IRF3_nucleus (activates)
   PMID 31226023
   WP4868
- EIF2AK_rna: level 1 if csa6 = 1 and sa122 = 1; otherwise 0
   inputs: ISRE_complex (activates), IRF3_nucleus (activates)
   PMID 31226023
   WP4868
- OAS1_cytoplasm (sa50): level 1 if sa159 = 1 and sa129 = 0; otherwise 0
   inputs: OAS1_cytoplasm (sa159) (activates), Nsp15_cytoplasm (sa129) (inhibits)
   PMID 31226023
- EIF2AK: level 1 if sa48 = 1 or sa129 = 0; otherwise 0
   inputs: EIF2AK_rna (activates), Nsp15_cytoplasm (sa129) (inhibits)
   PMID 31226023, PMID 31226023
   WP4868
- TLR7: level 1 if sa185 = 1; otherwise 0
   inputs: PAMP signalling_phenotype (activates)
   PMID 31226023
- TRAF6_ubiquitinated: level 1 if csa20 = 1 and sa123 = 0 and sa204 = 0; otherwise 0
   inputs: MYD88_TCAM1_complex (activates), Nsp3 (inhibits), ITCH (inhibits)
   PMID 31226023, PMID 25135833
- TBK1: level 1 if sa116 = 1 or sa172 = 1 or sa151 = 1; otherwise 0
   inputs: IKBKE (activates), STING1_ubiquitinated (activates), MAVS (activates)
   PMID 24622840, PMID 25636800, PMID 26631542
   SIGNOR-SCISOVG: SIGNOR-260155: SIGNOR-260153: SIGNOR-260145: SIGNOR-260593
- OAS2_rna: level 1 if csa6 = 1 and sa122 = 1; otherwise 0
   inputs: ISRE_complex (activates), IRF3_nucleus (activates)
   PMID 31226023
   WP4868
- OAS2_cytoplasm (sa76): level 1 if sa158 = 1 and sa129 = 0; otherwise 0
   inputs: OAS2_cytoplasm (sa158) (activates), Nsp15_cytoplasm (sa129) (inhibits)
   PMID 31226023
- OAS3_rna: level 1 if csa6 = 1 and sa122 = 1; otherwise 0
   inputs: ISRE_complex (activates), IRF3_nucleus (activates)
   PMID 31226023
   WP4868
- OAS3_cytoplasm (sa80): level 1 if sa157 = 1 and sa129 = 0; otherwise 0
   inputs: OAS3_cytoplasm (sa157) (activates), Nsp15_cytoplasm (sa129) (inhibits)
   PMID 31226023
- Immune Response_phenotype: level 1 if sa122 = 1 or csa34 = 1 or sa212 = 1 or csa32 = 1 or sa123 = 0; otherwise 0
   inputs: IRF3_nucleus (activates), p50_p65_complex_nucleus (activates), IRF7_nucleus (activates), OAS1_EIF2AK_complex (activates), Nsp3 (inhibits)
   PMID 12692549, PMID 19380580, PMID 12692549, PMID 19380580, PMID 31226023, PMID 31226023
   SIGNOR-SCISOVG
- TRAF3: level 1 if csa20 = 1 and sa123 = 0; otherwise 0
   inputs: MYD88_TCAM1_complex (activates), Nsp3 (inhibits)
   PMID 31226023
- MAP3K7: level 1 if sa59 = 1; otherwise 0
   inputs: TRAF6_ubiquitinated (activates)
   PMID 31226023
- NFKBIA_cytoplasm (sa109): level 1 if csa18 = 1; otherwise 0
   inputs: NFKB_NFKBIA_complex (activates)
   PMID 31226023
- NFKB1_cytoplasm (sa114): level 1 if csa18 = 1; otherwise 0
   inputs: NFKB_NFKBIA_complex (activates)
   PMID 31226023
- NFKB1_nucleus: level 1 if sa114 = 1 and sa170 = 0; otherwise 0
   inputs: NFKB1_cytoplasm (sa114) (activates), Azithromycin_drug (inhibits)
   WP4868: The inhibition of SARS-CoV-2 PLpro by GRL0617 is proposed based on Ratia, et al. 2008 and 100% sequence identity between SARS-CoV and SARS-CoV-2 across all 13 residues of PLpro involved in binding GRL0617 (82.9% identity across 316 amino acids) as determined by the alignment of RefSeq YP_009725299.1 and PDB 3E9S (https://alexanderpico.github.io/SARS-CoV-2_Alignments/#Nsp3_PLpro_domain). The antimicrobial agent, azithromycin, is in clincal trials as COVID-19 therapy in combination with hydroxychloroquine (Gautret 2020) has been shown to modulate inflammation by inhibiting the activation
- IKBKE: level 1 if (sa61 = 1 or sa151 = 1) and sa123 = 0; otherwise 0
   inputs: Nsp3 (inhibits), TBK1 (activates), MAVS (activates)
   PMID 18353649, PMID 25636800, PMID 31226023
   SIGNOR-SCISOVG: SIGNOR-178053: SIGNOR-260144: SIGNOR-260592
- IRF3_cytoplasm: level 1 if (csa19 = 1 or csa26 = 1 or sa61 = 1 or sa151 = 1) and sa123 = 0 and sa140 = 0 and csa27 = 0 and sa127 = 0 and sa184 = 0; otherwise 0
   inputs: TBK1_IKBKE_complex (activates), Nsp3 (inhibits), N_cytoplasm (sa140) (inhibits), TRAF3_TBK1_IKBKE_complex_cytoplasm (csa26) (activates), Orf8_complex (inhibits), TBK1 (activates), Orf6 (inhibits), pp1ab (inhibits), MAVS (activates)
   PMID 14679297, PMID 17108024, PMID 24622840, PMID 25481026, PMID 25636800, PMID 29294448
   SIGNOR-SCISOVG: SIGNOR-260239: SIGNOR-260240: SIGNOR-260249: SIGNOR-260154: SIGNOR-260337: SIGNOR-260338: SIGNOR-260339: SIGNOR-120355: SIGNOR-178395: SIGNOR-178399: SIGNOR-178403: SIGNOR-178411: SIGNOR-178420: SIGNOR-178391: SIGNOR-260143
- IRF3_nucleus: level 1 if sa121 = 1; otherwise 0
   inputs: IRF3_cytoplasm (activates)
   PMID 31226023, PMID 19380580
   WP4868
- Nsp3: level 1 if sa168 = 0; otherwise 0
   inputs: GRL0617_drug (inhibits)
   PMID 31226023
   WP4868: The inhibition of SARS-CoV-2 PLpro by GRL0617 is proposed based on Ratia, et al. 2008 and 100% sequence identity between SARS-CoV and SARS-CoV-2 across all 13 residues of PLpro involved in binding GRL0617 (82.9% identity across 316 amino acids) as determined by the alignment of RefSeq YP_009725299.1 and PDB 3E9S (https://alexanderpico.github.io/SARS-CoV-2_Alignments/#Nsp3_PLpro_domain). The antimicrobial agent, azithromycin, is in clincal trials as COVID-19 therapy in combination with hydroxychloroquine (Gautret 2020) has been shown to modulate inflammation by inhibiting the activation
- RIPK1: level 1 if csa20 = 1 or sa151 = 1 or sa141 = 1; otherwise 0
   inputs: MYD88_TCAM1_complex (activates), MAVS (activates), TCAM1 (activates)
   PMID 20404851, PMID 31226023
- MAVS: level 1 if csa23 = 1 and sa139 = 0 and sa204 = 0; otherwise 0
   inputs: RIG1_MDA5_complex (activates), Orf9b (inhibits), ITCH (inhibits)
   PMID 19052324, PMID 25135833, PMID 31226023
   SIGNOR-SCISOVG: SIGNOR-260139: SIGNOR-260140: SIGNOR-260241:
- IFIH1: level 1 if sa227 = 0; otherwise 0
   inputs: Nsp15_cytoplasm (sa227) (inhibits)
   PMID 28158275
   SIGNOR-SCISOVG
- DDX58_ubiquitinated: level 1 if (sa201 = 1 or sa202 = 1) and sa140 = 0; otherwise 0
   inputs: N_cytoplasm (sa140) (inhibits), TRIM25 (activates), RNF135 (activates)
   PMID 25581309, PMID 28148787
- OAS3_cytoplasm (sa157): level 1 if sa78 = 1; otherwise 0
   inputs: OAS3_rna (activates)
   PMID 31226023
   WP4868
- OAS2_cytoplasm (sa158): level 1 if sa74 = 1; otherwise 0
   inputs: OAS2_rna (activates)
   PMID 31226023
   WP4868
- OAS1_cytoplasm (sa159): level 1 if sa45 = 1; otherwise 0
   inputs: OAS1_rna (activates)
   PMID 31226023
   WP4868
- STING1_ubiquitinated: level 1 if sa151 = 1 and sa184 = 0; otherwise 0
   inputs: MAVS (activates), pp1ab (inhibits)
   PMID 22312431, PMID 24622840
   SIGNOR-SCISOVG: SIGNOR-260247: SIGNOR-260152
- Viral dsRNA_rna: level 1 if sa162 = 1; otherwise 0
   inputs: Viral replication_phenotype (activates)
   PMID 31226023
   SIGNOR-SCISOVG: SIGNOR-260587
- Inflammation_phenotype: level 1 if csa34 = 1 or csa30 = 1; otherwise 0
   inputs: p50_p65_complex_nucleus (activates), NLRP3_inflammasome_complex (activates)
   PMID 20457564, PMID 32133002
   SIGNOR-SCIR
- ITCH: level 1 if sa139 = 1; otherwise 0
   inputs: Orf9b (activates)
   PMID 25135833
   Also, acting on mitochondria ORF-9b targets the mitochondrial-associated adaptor molecule MAVS signalosome by usurping poly(C)-binding protein 2 (PCBP2) and the HECT domain E3 ligase AIP4 to trigger the degradation of MAVS, TRAF3, and TRAF6. This severely limits host cell interferon responses. Reducing either PCBP2 or AIP4 expression substantially reversed the ORF-9b mediated reduction of MAVS and the suppression of anti-viral transcriptional responses.
- IRF7_cytoplasm: level 1 if csa19 = 1; otherwise 0
   inputs: TBK1_IKBKE_complex (activates)
   PMID 19380580
- IRF7_nucleus: level 1 if sa211 = 1; otherwise 0
   inputs: IRF7_cytoplasm (activates)
   PMID 19380580

This is Interferon 1 (SBML model, repository sybila/biodivine-boolean-models).

Organism: Severe acute respiratory syndrome coronavirus 2